FADS3: pathway-derived functional interactions
Reactome functional interaction network. Organism: Homo sapiens.

- FADS3 is acted on by [expression control] CTCF, GTF2B, JUND, STAT3.